Signed pathway graph from Reactome. Organism: Homo sapiens.

ATP activates or gives rise to (+) AIR; SAICAR; GAR; 5'-Phosphoribosylformylglycinamidine; L-Glutamate; phosphate; ADP
L-Glutamine activates or gives rise to (+) 5-Phosphoribosylamine; PPi; 5'-Phosphoribosylformylglycinamidine; L-Glutamate; phosphate; ADP
10-Formyl-THF activates or gives rise to (+) 5'-phosphoribosyl-5-formaminoimidazole-4-carboxamide; THF; N-Formyl-GAR
GART activates or gives rise to (+) N-Formyl-GAR; AIR; phosphate
Gly activates or gives rise to (+) GAR; ADP; phosphate
L-Aspartate activates or gives rise to (+) SAICAR; ADP; phosphate
PRPP activates or gives rise to (+) L-Glutamate; 5-Phosphoribosylamine; PPi
5-aminoimidazole-4-carboxamide ribonucleotide formyltransferase/IMP cyclohydrolase dimer activates or gives rise to (+) 5'-phosphoribosyl-5-formaminoimidazole-4-carboxamide; IMP
PAICS octamer activates or gives rise to (+) CAIR; phosphate
ATASE-(4Fe-4S)-(PRPP-Glutamine) reactive complex activates or gives rise to (+) PPi
CO2 activates or gives rise to (+) CAIR
UniProt:O15067 PFAS activates or gives rise to (+) ADP
adenylosuccinate lyase tetramer activates or gives rise to (+) Fumarate
H2O activates or gives rise to (+) 5-Phosphoribosylamine; PPi; 5'-Phosphoribosylformylglycinamidine; L-Glutamate; phosphate; ADP
5-Phosphoribosylamine activates or gives rise to (+) GAR; ADP; phosphate
GAR activates or gives rise to (+) THF; N-Formyl-GAR
N-Formyl-GAR activates or gives rise to (+) 5'-Phosphoribosylformylglycinamidine; L-Glutamate; phosphate; ADP
5'-Phosphoribosylformylglycinamidine activates or gives rise to (+) phosphate; ADP; AIR
AIR activates or gives rise to (+) CAIR
CAIR activates or gives rise to (+) SAICAR; ADP; phosphate
SAICAR activates or gives rise to (+) AICAR; Fumarate
AICAR activates or gives rise to (+) THF; 5'-phosphoribosyl-5-formaminoimidazole-4-carboxamide
5'-phosphoribosyl-5-formaminoimidazole-4-carboxamide activates or gives rise to (+) H2O; IMP

Genes (4): AIR, GART, PAICS, PFAS

Pathway: De novo synthesis of IMP